MNXR119111: reaction in the MetaNetX namespace

Reaction: (2S)-ethylmalonyl-CoA (MNXM1104259) + 2 malonyl-CoA (MNXM1106093) + 5 (S)-methylmalonyl-CoA (MNXM1107904) + 15 H(+) (MNXM1) + 7 NADPH (MNXM738702) = 8 CO2 (MNXM13) + 7 NADP(+) (MNXM5) + 8 CoA (MNXM727276) + tylactone (MNXM7854) + 3 H2O (WATER)
Mass and charge balanced.
Compounds:
- (2S)-ethylmalonyl-CoA (MNXM1104259; chebi:60909), C26H37N7O19P3S, charge -5, SMILES CC[C@@H](C(=O)[O-])C(=O)SCCNC(=O)CCNC(=O)[C@H](O)C(C)(C)COP(=O)([O-])OP(=O)([O-])OC[C@H]1O[C@@H](N2C=NC3=C2N=CN=C3N)[C@H](O)[C@@H]1OP(=O)([O-])[O-]
- malonyl-CoA (MNXM1106093; chebi:57384), C24H33N7O19P3S, charge -5, SMILES CC(C)(COP(=O)([O-])OP(=O)([O-])OC[C@H]1O[C@@H](N2C=NC3=C2N=CN=C3N)[C@H](O)[C@@H]1OP(=O)([O-])[O-])[C@@H](O)C(=O)NCCC(=O)NCCSC(=O)CC(=O)[O-]
- (S)-methylmalonyl-CoA (MNXM1107904; chebi:57327), C25H35N7O19P3S, charge -5, SMILES C[C@@H](C(=O)[O-])C(=O)SCCNC(=O)CCNC(=O)[C@H](O)C(C)(C)COP(=O)([O-])OP(=O)([O-])OC[C@H]1O[C@@H](N2C=NC3=C2N=CN=C3N)[C@H](O)[C@@H]1OP(=O)([O-])[O-]
- H(+) (MNXM1; mnx:PROTON), H, charge 1, SMILES [H+]
- NADPH (MNXM738702; chebi:57783), C21H26N7O17P3, charge -4, SMILES NC(=O)C1=CN([C@@H]2O[C@H](COP(=O)([O-])OP(=O)([O-])OC[C@H]3O[C@@H](N4C=NC5=C4N=CN=C5N)[C@H](OP(=O)([O-])[O-])[C@@H]3O)[C@@H](O)[C@H]2O)C=CC1
- CO2 (MNXM13; chebi:16526), CO2, charge 0, SMILES O=C=O
- NADP(+) (MNXM5; chebi:58349), C21H25N7O17P3, charge -3, SMILES NC(=O)C1=CC=C[N+]([C@@H]2O[C@H](COP(=O)([O-])OP(=O)([O-])OC[C@H]3O[C@@H](N4C=NC5=C4N=CN=C5N)[C@H](OP(=O)([O-])[O-])[C@@H]3O)[C@@H](O)[C@H]2O)=C1
- CoA (MNXM727276; chebi:57287), C21H32N7O16P3S, charge -4, SMILES CC(C)(COP(=O)([O-])OP(=O)([O-])OC[C@H]1O[C@@H](N2C=NC3=C2N=CN=C3N)[C@H](O)[C@@H]1OP(=O)([O-])[O-])[C@@H](O)C(=O)NCCC(=O)NCCS
- tylactone (MNXM7854; chebi:29700), C23H38O5, charge 0, SMILES CC[C@H]1C[C@@H](C)C(=O)/C=C/C(C)=C/[C@H](C)[C@@H](CC)OC(=O)C[C@@H](O)[C@H](C)[C@H]1O
- H2O (WATER; mnx:WATER), H2O, charge 0, SMILES [H]O[H]
EC numbers: 2.3.1

The same reaction in each source database:
- MetaCyc RXN-15064: 2 malonyl-CoA + 5 (S)-methylmalonyl-CoA + 7 NADPH + 15 H+ + (2S)-ethylmalonyl-CoA => tylactone + 8 coenzyme A + 8 CO2 + 3 H2O + 7 NADP+
